spectrin beta, non-erythrocytic 1/4/5
KEGG ortholog K06115
Symbol: SPTBN1_4_5

## Pathways
* IgSF CAM signaling (map04517)
* Cytoskeleton in muscle cells (map04820)

## Diseases
* Congenital myopathy (H01810)
* Developmental delay, impaired speech, and behavioral abnormalities (H03077)

## Functional classification
* KEGG Orthology (KO) > Brite Hierarchies > Protein families: signaling and cellular processes > Cytoskeleton proteins
* Cytoskeleton proteins > Eukaryotic cytoskeleton proteins > Actin filaments / Microfilaments > Actin-binding proteins > Cross-linking proteins
* Cytoskeleton proteins > Eukaryotic cytoskeleton proteins > Intermediate filaments > Intermediate filament-binding proteins

## Genes in model organisms
* Homo sapiens (human): SPTBN5, SPTBN4, SPTBN1
* Mus musculus (house mouse): Sptbn1, Sptbn5, Sptbn4
* Drosophila melanogaster (fruit fly): kst, beta-Spec
* Caenorhabditis elegans (nematode): unc-70, sma-1
* Rattus norvegicus (rat): Sptbn5, Sptbn1, Sptbn4
* Danio rerio (zebrafish): sptbn4a, sptbn4b, sptbn1, sptbn5

## Cross-references
* GO: 0008091

## References
* Hu RJ et al. Characterization of human brain cDNA encoding the general isoform of beta-spectrin. J Biol Chem 267:18715-22 (1992) PMID:1527002
